Organism: Chlamydia abortus (strain DSM 27085 / S26/3) (Chlamydophila abortus)

Sub-pathway: CMP-3-deoxy-D-manno-octulosonate from 3-deoxy-D-manno-octulosonate and CTP
Step 1 of 1: 3-deoxy-manno-octulosonate cytidylyltransferase, gene kdsB (CAB569), UniProt Q5L5S2, EC 2.7.7.38
  3-deoxy-alpha-D-manno-oct-2-ulosonate + CTP = CMP-3-deoxy-beta-D-manno-octulosonate + diphosphate [RHEA:23448]
  Location: Cytoplasm
  Function: Activates KDO (a required 8-carbon sugar) for incorporation into bacterial lipopolysaccharide in Gram-negative bacteria.
  Evidence for the pathway: by sequence model

Pathway: CMP-3-deoxy-D-manno-octulosonate biosynthesis (nucleotide-sugar biosynthesis) in Chlamydia abortus (strain DSM 27085 / S26/3) (Chlamydophila abortus).
